Reaction: uridine (MNXM1103104) + H2O (WATER) = Uracil (MNXM1368457) + beta-D-ribopyranose (MNXM732914)
Mass and charge balanced.
Compounds:
- uridine (MNXM1103104; chebi:16704), C9H12N2O6, charge 0, SMILES O=C1C=CN([C@@H]2O[C@H](CO)[C@@H](O)[C@H]2O)C(=O)N1
- H2O (WATER; mnx:WATER), H2O, charge 0, SMILES [H]O[H]
- Uracil (MNXM1368457; seedM:cpd00092), C4H4N2O2, charge 0, SMILES O=C1CC=NC(=O)N1
- beta-D-ribopyranose (MNXM732914; chebi:27476), C5H10O5, charge 0, SMILES O[C@@H]1[C@H](O)[C@H](O)CO[C@H]1O

The same reaction in each source database:
- ModelSEED: H2O + Uridine = Uracil + Ribose

Names: URIDINE-NUCLEOSIDASE-RXN; reac_1390

Source identifiers: ModelSEED rxn31103
MetaNetX MNXR179645
